Candidate Homo sapiens genes, from OCR of the figure and alias matching: RELB, RELA, NFKBIE, IKBKG, NFKBIA, NFKBIB, IKBKB, CHUK

Caption: Wiring diagrams of the NFκB signaling system to chart the interdependence and functional overlap of nfκb1 and nfκb2 gene products. (A) The NFκB signaling system in nfκb2−/− cells. Without its normal binding partner p52, RelB will bind p50 to form RelB:p50 dimers, which accumulate in the nucleus. As a result, constitutive RelB:p50 activity compensates for the loss of inducible RelB:p52 activity. (B) The NFκB signaling system in nfκb1−/− cells. Without its normal binding partner p50, RelA will bind p52 causing an increase in constitutive p100 processing and thus a depletion of the IκBδ and p100 pool, which is required for RelB:p52 activation. Though the canonical pathway is largely preserved in nfκb1−/− cells, compensation by p52 weakens the non-canonical pathway.
Paper: A single NFκB system for both canonical and non-canonical signaling. Vincent Feng-Sheng Shih, et al. Cell Res. 2011 Jan;21(1):86-102. PMC3193412, Figure 8
Pathway figure: Wiring diagrams of the NFKB signaling system to chart the interdependence and functional overlap of nfKb1 and nfKb2 gene products
